Organism: Yersinia pseudotuberculosis serotype O:1b (strain IP 31758)

Regulator: HTH-type transcriptional regulator BetI, gene betI (YpsIP31758_2829), UniProt A7FKL4
  Function: Repressor involved in the biosynthesis of the osmoprotectant glycine betaine. It represses transcription of the choline transporter BetT and the genes of BetAB involved in the synthesis of glycine betaine (By similarity).

Sub-pathway: betaine aldehyde from choline (cytochrome c reductase route)
Step 1 of 1: Oxygen-dependent choline dehydrogenase, gene betA (YpsIP31758_2831), UniProt A7FKL6, EC 1.1.99.1, 1.2.1.8
  choline + A = betaine aldehyde + AH2 [RHEA:17433]
  betaine aldehyde + NAD(+) + H2O = glycine betaine + NADH + 2 H(+) [RHEA:15305]
  Cofactors: FAD
  Evidence for the pathway: by sequence model

Sub-pathway: betaine from betaine aldehyde
Step 1 of 1: Betaine aldehyde dehydrogenase, gene betB (YpsIP31758_2830), UniProt A7FKL5, EC 1.2.1.8
  betaine aldehyde + NAD(+) + H2O => glycine betaine + NADH + 2 H(+) [RHEA:15305]
  Cofactors: K(+)
  Function: Involved in the biosynthesis of the osmoprotectant glycine betaine. Catalyzes the irreversible oxidation of betaine aldehyde to the corresponding acid.
  Evidence for the pathway: by sequence model

Pathway: betaine biosynthesis via choline pathway (amine and polyamine biosynthesis) in Yersinia pseudotuberculosis serotype O:1b (strain IP 31758).
